Caption: Schematic of the auxin-related signalling pathway. We assume PIN interacts with the auxin signalling pathway similar to Aux/IAA-type auxin-response proteins, and hence, PIN is degraded due to activation of the auxin-related signalling pathway (Color figure online)
Paper: Mathematical Modelling of Auxin Transport in Plant Tissues: Flux Meets Signalling and Growth. Henry R. Allen, et al. Bull Math Biol. 2020;82(2):17. PMC6976557, F2
Pathway figure: The auxin-related signalling pathway
